Automatic matches of the figure's words to Homo sapiens gene names (unchecked): ATR, ATM, BUB1, BUB3, SMAD4, SKP2, APC, PCNA, CDK2, CDK7, CDC45, MYT1, INS, ORC1, ORC3, ORC4, CDC20, CDC6, CDC7, ORC6, ORC2

Caption: (A) Differently expressed genes involved in the cell cycle pathway in cervical carcinoma; (B) differently expressed genes within the significant chromosomal CNV regions involved in the cell cycle pathway in cervical carcinoma. Each rectangle represents one gene. The rectangle covered by gray color indicates that this gene is differently expressed in cervical carcinoma compared with normal cervix.
Paper: Integrated analysis of chromosome copy number variation and gene expression in cervical carcinoma. Deng Yan, et al. Oncotarget. 2017 Dec 12;8(65):108912-108922. PMC5752491, F3
Pathway figure: Integrated analysis of chromosome copy number variation and gene expression in cervical carcinoma
